Pathway figure: Insulin biosynthesis and secretion
Paper: The cell biology of systemic insulin function. Victoria L. Tokarz, et al. J Cell Biol. 2018 Jul 2;217(7):2273-2289. PMC6028526, Figure 2
Automatic matches of the figure's words to Homo sapiens gene names (unchecked): INS, NEUROD1, MAFA, PDX1, SNAR-E, SST

Caption: Insulin biosynthesis and secretion. (A) Insulin maturation along the granule secretory pathway. Preproinsulin mRNA is transcribed from the INS gene and translated to preproinsulin peptide. As this transits through the RER and TGN, the prepropeptide is processed to its mature form and ultimately stored as hexameric insulin/Zn2+ crystals within mature secretory granules. (B) Glucose sensing and metabolic signals leading to insulin granule secretion. The release of insulin via exocytosis of secretory granules from pancreatic β-cells is controlled by a series of metabolic and electrical signals arising as a result of glucose entry through GLUTs, phosphorylation by GK, and entry into the TCA cycle. The closure of ATP-dependent K+ (KATP) channels triggers electrical events that culminate in Ca2+ entry through voltage-dependent Ca2+ channels (VDCCs), which triggers exocytosis mediated by SNARE complex proteins. The overall secretory response is modulated by numerous receptors, channels, intracellular Ca2+ stores, metabolic signals, and cytoskeletal elements. (C) Islet communication for coordinated pulsatile insulin secretion. Within an islet, β-cells communicate with each other and with glucagon-producing α-cells and somatostatin (SST)–producing δ-cells to coordinate their activity. Many putative intraislet messengers have been implicated, including ATP, Zn2+, γ-aminobutyric acid (GABA), glucagon-like peptide-1 (GLP-1), acetylcholine (ACh), and others. These, along with electrical coupling via gap junctions, are likely important for the physiological coordination of pulsatile insulin secretion.
